FGF10 (Homo sapiens): relations recorded in Comparative Toxicogenomics Database
Gene-to-gene relations here were derived automatically, often by joining two papers through a shared chemical. They need not mean that one gene acts on the other.

FGF10 changes the state of MAPK1; MAPK3.
FGF10 controls expression of ATP1A1; CD68 [PMID 35267148]; CSF2 [PMID 35267148]; HOPX [PMID 35267148]; MUC1 [PMID 35267148]; MUC5AC [PMID 35267148]; NKX2-1 [PMID 35267148]; PPARG [PMID 35267148]; SFTPC [PMID 35267148]; SOX9 [PMID 35267148]; TTF1 [PMID 35267148].
FGF10 has its state changed by ARSB [PMID 12221095, 29794138].
FGF10 is affected by 8-Br-cAMP [PMID 20147733]; Arsenic [PMID 25304211]; Arsenic Trioxide [PMID 26705709]; CGP 52608 [PMID 28238834]; N-Nitrosopyrrolidine [PMID 32234424]; Resveratrol [PMID 23557933]; S-(1,2-dichlorovinyl)-L-cysteine [PMID 35811015]; U0126 [PMID 12574212, 12804770]; all-trans-retinoic acid [PMID 15328022, 21934132]; asbestos [PMID 22076105]; atrazine [PMID 18585445]; benzo[a]pyrene [PMID 27901495]; chondroitin sulfate; colforsin daropate hydrochloride [PMID 12533312, 14975937]; dermatan sulfate; ethylparaben [PMID 37690743]; heparin [PMID 15632068]; lipopolysaccharide [PMID 35811015]; sodium arsenite [PMID 29301061, 36209798]; sunitinib [PMID 31533062]; triclosan [PMID 30510588].
FGF10 is in a complex with FGFR2 [PMID 15689573]; RORA.